Pathway figure: Autotaxin signaling facilitates B cell dedifferentiation and dysfunction induced by Sirtuin 3 deficiency
Paper: Autotaxin signaling facilitates β cell dedifferentiation and dysfunction induced by Sirtuin 3 deficiency. Huanyi Cao, et al. Mol Metab. 2022 Jun;60:101493. PMC9048116, F7
Text mining of the figure suggests these Homo sapiens genes: SIRT3, ENPP2, LPA

Caption: Proposed mechanisms linking Sirt3-ATX/LPA pathway and pancreatic β cell dedifferentiation.
